doxifluridine
Rattus norvegicus, Comparative Toxicogenomics Database, MeSH C025034

Interactions in context:
- TYMP protein results in increased metabolism of doxifluridine (PMID 21804305)
